PPAR signaling pathway
Empirical comparison of structure-based pathway methods. Maria K. Jaakkola, et al. Brief Bioinform. 2016 Mar;17(2):336-345. PMC4793894, F3

PPAR signaling pathway from KEGG. The nodes correspond to genes and other functional units, and edges represent interactions between those units. Nodes are colored based on their differential expression between case and control samples detected with ROTS in the ccRCC data set GSE14994. Solid borders indicate that the gene is highly expressed in ccRCC patient samples, and correspondingly dashed borders mean low expression compared with control samples. If FDR value of the node is ≤0.05, the color of the node is strong. The color is light if the FDR value is between 0.05 and 0.1. Genes with white node color have FDR value >0.1. For gray nodes without borders, there are no measurements available. A colour version of this figure is available at BIB online: http://bib.oxfordjournals.org.

Text mining of the figure suggests these Homo sapiens genes: HMGCS2, FABP4, CD36, APOA1, SLC27A5, APOA5, APOA2, PLTP, APOC3, PPARA, RXRA, ME1, FADS2, SCD, CYP7A1, NR1H3, CYP8B1, CYP27A1, FABP1, DBI, FABP3, SLC27A4, LPL, PPARD, OLR1, ACSL1, CPT2, SCP2, ACADL, ACADM, ACOX1, PLIN1, ANGPTL4, PPARG, ADIPOQ, UCP1, ILK, PDPK1, UBC, PCK1, AQP7
